A biosynthetic gene cluster
Organism: Streptomyces lasaliensis (NCBI taxon 324833)
Biosynthetic class: PKS
Locus: AB449340.1
Annotation: completeness unknown, quality questionable.

Genes, in cluster order
- BAG85014.1: putative endo-1,4-b-xylanase
- BAG85015.1: hypothetical protein
- lsd1 (BAG85016.1): hypothetical protein
- lsd2 (BAG85017.1): putative transcriptional regulator. predicted role: regulatory
- lsd3 (BAG85018.1): putative 3-oxoacyl-(acyl carrier protein) synthase. predicted role: biosynthetic, additional; domains fabH
- lsd4 (BAG85019.1): putative type II thioesterase. predicted role: biosynthetic, additional; domain order Thioesterase
- lsd5 (BAG85020.1): putative resistance protein. predicted role: transport
- lsd6 (BAG85021.1): hypothetical protein
- lsd7 (BAG85022.1): hypothetical protein
- lsd8 (BAG85023.1): putative transcriptional regulator. predicted role: regulatory
- lsd9 (BAG85024.1): putative crotonyl-CoA reductase. predicted role: biosynthetic, additional; domain order PKS_ER
- lsd10 (BAG85025.1): putative 3-hydroxybutyryl-CoA dehydrogenase. predicted role: biosynthetic, additional
- lsd11 (BAG85026.1): putative polyketide synthase. predicted role: biosynthetic; domain order PKS_KS(Hybrid-KS) - PKS_AT - ACP - PKS_KS(Modular-KS) - PKS_AT - PKS_DH - PKS_KR - ACP - PKS_KS(Modular-KS) - PKS_AT - PKS_DH - PKS_ER - PKS_KR - PKS_PP - PKS_Docking_Cterm
- lsd12 (BAG85027.1): putative polyketide synthase. predicted role: biosynthetic; domain order PKS_KS(Modular-KS) - PKS_AT - PKS_DH - PKS_KR - ACP - PKS_KS(Modular-KS) - PKS_AT - PKS_DH - PKS_ER - PKS_KR - ACP - PKS_KS(Modular-KS) - PKS_AT - PKS_KR - PKS_PP - PKS_Docking_Cterm
- lsd13 (BAG85028.1): putative polyketide synthase. predicted role: biosynthetic; domain order PKS_Docking_Nterm - PKS_KS(Modular-KS) - PKS_AT - PKS_PP - PKS_Docking_Cterm
- lsd14 (BAG85029.1): putative polyketide synthase. predicted role: biosynthetic; domain order PKS_Docking_Nterm - PKS_KS(Modular-KS) - PKS_AT - PKS_KR - PKS_PP - PKS_Docking_Cterm
- lsd15 (BAG85030.1): putative polyketide synthase. predicted role: biosynthetic; domain order PKS_Docking_Nterm - PKS_KS(Modular-KS) - PKS_AT - PKS_DH - PKS_ER - PKS_KR - ACP - PKS_KS(Modular-KS) - PKS_AT - PKS_KR - PKS_PP - PKS_Docking_Cterm
- lsd16 (BAG85031.1): putative polyketide synthase. predicted role: biosynthetic; domain order PKS_Docking_Nterm - PKS_KS(Modular-KS) - PKS_AT - PKS_DH - PKS_KR - PKS_PP - PKS_Docking_Cterm
- lsd17 (BAG85032.1): putative polyketide synthase. predicted role: biosynthetic; domain order PKS_KS(Modular-KS) - PKS_AT - ACP - Thioesterase
- lsd18 (BAG85033.1): putative epoxidase. predicted role: biosynthetic, additional
- lsd19 (BAG85034.1): epoxide hydrolase
- BAG85035.1: putative serine-type D-Ala-D-Ala carboxypeptidase. predicted role: biosynthetic, additional
- BAG85036.1: hypothetical protein
- BAG85037.1: hypothetical protein

References: PMID 18710235, PMID 19129623

This cluster makes lasalocid (MIBiG BGC0000086).

Compounds
- lasalocid: C34H53NaO8, 612.3638 Da; SMILES CCC(C1C(CC(O1)(CC)C2CCC(C(O2)C)(CC)O)C)C(=O)C(C)C(C(C)CCC3=C(C(=C(C=C3)C)O)C(=O)[O-])O.[Na+]; bioactivity: antibacterial, antiprotozoal; database ids pubchem:2724110